Reaction: L-aspartate + coumarin 120 + H(+) = L-Aspartic acid beta-(7-amido-4-methylcoumarin) + H2O
Mass and charge balanced.
Compounds:
- L-aspartate (MNXM1364497; chebi:29991), C4H6NO4, charge -1, SMILES [NH3+][C@@H](CC(=O)[O-])C(=O)[O-]
- coumarin 120 (MNXM16857; chebi:51771), C10H9NO2, charge 0, SMILES CC1=CC(=O)OC2=CC(N)=CC=C12
- H(+) (MNXM1; mnx:PROTON), H, charge 1, SMILES [H+]
- L-Aspartic acid beta-(7-amido-4-methylcoumarin) (MNXM168098; sabiorkM:27667), C14H14N2O5, charge 0, SMILES CC1=CC(=O)OC2=C1C=CC(N=C(O)C[C@H](N)C(=O)O)=C2
- H2O (WATER; mnx:WATER), H2O, charge 0, SMILES [H]O[H]

The same reaction in each source database:
- SABIO-RK: H2O + L-Aspartic acid beta-(7-amido-4-methylcoumarin) = L-Aspartate + NH2Mec

Names: asparaginase
EC numbers: 3.5.1.1 (asparaginase)
Source identifiers: SABIO-RK 12390
MetaNetX MNXR131282
